Pathway figure: Schematic diagram showing the putative pathway for steroidogenesis in the H
Paper: Sex steroids and steroidogenesis-related genes in the sea cucumber, Holothuria scabra and their potential role in gonad maturation. Tipsuda Thongbuakaew, et al. Sci Rep. 2021;11:2194. PMC7838161, F2

Caption: Schematic diagram showing the putative pathway for steroidogenesis in the H. scabra between mitochondria and the smooth endoplasmic reticulum (SER). In the pathway of steroid hormone biosynthesis, there are two major types of enzymes: cytochromes P450 (green) and other hydroxysteroid dehydrogenases (orange). In H. scabra, we identified gene transcripts encoding steroidogenic acute regulatory protein (StAR), cytochrome P450 10 (CYP10), 17alpha-hydroxylase/17, 20-lyase (CYP17), cytochrome P450 3A (CYP3A), 3beta-hydroxysteroid dehydrogenase (3β-HSD), and 17beta-hydroxysteroid dehydrogenase (17β-HSD). Question marks remain unclear. Steroidogenesis begins in the cells where cholesterol transport into the mitochondria facilitated by StAR. Once in the mitochondria, cholesterol may be converted to pregnenolone through the action of CYP10. Pregnenolone then diffuses to the SER, where it is further converted into a series of reactions to testosterone. Testosterone may be subsequently aromatized to estradiol through the action of CYP3A.
